ROS signaling cascades regulate osteoclast and osteoblast
Navigating oxidative stress in oral bone regeneration: mechanisms and reactive oxygen species-regulating biomaterial strategies. Lingling Liang, et al. Regen Biomater. 2025;12(NA). PMC12493052, F3

ROS signaling cascades regulate osteoclast and osteoblast. Excessive ROS promotes bone resorption through stimulating MARK, NF-κB, PI3K/Akt, Steap4 signaling and inhibiting Nrf2 signaling, while it inhibits bone formation through suppressing Wnt/β-catenin, Bmp2/smad signaling, FAK phosphorylation and stimulating MARK and cyt C releasing. PI3K/Akt: Phosphoinositide 3-kinase/protein kinase B pathway. Nrf2: Nuclear factor E2-related factor 2. Steap4: Six transmembrane epithelial antigen of the prostate 4. Wnt: Wingless-related integration site. Bmp2/smad: Bone morphogenetic protein 2/Drosophila mothers against decapentaplegic protein pathway. cyt C: Cytochrome c. FAK: Focal adhesion kinase. Adapted with permission from Ref. [68]. Copyright 2020, Oxford University Press

Automatic matches of the figure's words to Drosophila melanogaster gene names (unchecked): Akt, mas, Fak
